Type: protein
Organism: Homo sapiens

Targets:
1. [this protein] is a component of CENP-A nucleosome (complex). PMID 23324462
2. [this protein] is a component of Nucleosome (complex). PMID 21812398
3. [this protein] is a component of Nucleosome_H2A.Z.1 variant (complex). PMID 24311584
4. [this protein] is a component of Nucleosome_H2A.Z.2 variant (complex). PMID 24311584
5. [this protein] is a component of Nucleosome_H3.1 variant (complex). PMID 21812398
6. [this protein] is a component of Nucleosome_H3.1t variant (complex). PMID 20498094
7. [this protein] is a component of Nucleosome_H3.3 variant (complex). PMID 15776021
8. [this protein] up-regulates the activity of BRD2 by relocalization; regulator modified by acetylation:Lys21. PMID 12776177
9. [this protein] up-regulates the activity of BRD4 by relocalization; regulator modified by acetylation:Lys21;Lys17. PMID 27991587
10. [this protein] up-regulates the activity of BRDT by relocalization; regulator modified by acetylation:Lys6;Lys9. PMID 27991587

Regulator: H4C1
Identifier: P62805
Protein name: Histone H4